# CYP19A1
Type: protein
Organism: Homo sapiens
Identifier: P11511
Protein name: Aromatase

Targets:
1. CYP19A1 up-regulates the quantity of 17beta-estradiol (small molecule) by chemical modification. PMID 27702664, PMID 395188
2. CYP19A1 up-regulates the quantity of estrone (small molecule) by chemical modification. PMID 27702664
3. CYP19A1 down-regulates the quantity of androst-4-ene-3,17-dione (small molecule) by chemical modification. PMID 27702664
4. CYP19A1 down-regulates the quantity of testosterone (small molecule) by chemical modification. PMID 27702664